eps (ZFIN:ZDB-GENE-070117-2033)
Organism: Danio rerio
Type: Gene Ontology causal activity model

Annotated activities:
- ZDB-GENE-070117-2033 acts causally upstream of or within ear morphogenesis [PMID 9007244]